Pathway: NAD(+) biosynthesis
Organism: Staphylococcus carnosus (strain TM300)

Class: Cofactor biosynthesis

Sub-pathway: quinolinate from iminoaspartate
Step 1 of 1: Quinolinate synthase, gene nadA (Sca_1404), UniProt B9DMZ6, EC 2.5.1.72
  iminosuccinate + dihydroxyacetone phosphate => quinolinate + phosphate + 2 H2O + H(+) [RHEA:25888]
  Cofactors: [4Fe-4S] cluster
  Location: Cytoplasm
  Function: Catalyzes the condensation of iminoaspartate with dihydroxyacetone phosphate to form quinolinate.
  Evidence for the pathway: by sequence model
